Organism: Homo sapiens

Regulation collected from pathway and interaction resources:
- MAP3K3 (Mitogen-activated protein kinase kinase kinase 3) acts on [this gene product] [HINT, PhosphoPoint, SPIKE; PMID 14743216, 32707033, 17145710]
- MAP3K1 (Mitogen-activated protein kinase kinase kinase 1) acts on [this gene product] [PhosphoPoint, SPIKE; PMID 14743216, 17145710]
- TBK1 (Serine/threonine-protein kinase TBK1) acts on [this gene product] [PhosphoPoint, SPIKE; PMID 14743216, 17145710]
- Signalling regulators without a cited paper, each activates [this gene product]: PIK3CA [Cui2007, Wang]
- Binding partners, no direction known: ACTB [HINT, HPRD; PMID 35271311, 38307855, 10604479]; CCT2 [HINT, HuRI, IntAct; PMID 30955883, 31253771, 33836586, 33961781, 35271311, 35449234, 36493755, 37193829, 37852256, 38307855, 30021884, 32296183]; TCP1 [HINT, IntAct; PMID 30955883, 31253771, 33836586, 35271311, 35449234, 36493755, 37193829, 37852256, 38307855, 30021884]

Intercellular roles and location: intracellular

Target: CCT4
Identifier: P50991
Protein name: T-complex protein 1 subunit delta